Organism: Homo sapiens
Source: HGNC, mainclass

Members (8):
1. TMC1, TMC2, TMC3, TMC4, TMC5, TMC6, TMC7, TMC8

Category: Transmembrane channel like family